A compound

Properties:
  Formula: C14H12N6O3
  Exact mass: 312.0971
  Mol weight: 312.28

The compound described above: Pteroic acid
KEGG compound C07582

Cross-references:
  CAS: 119-24-4
  PubChem: 9784
  ChEBI: 27623
  PDB-CCD: 22D[PDBj] APT[PDBj] PT1[PDBj]
  NIKKAJI: J10.073K
